Verteporfin
Homo sapiens, Comparative Toxicogenomics Database, MeSH D000077362

Verteporfin results in decreased expression of protein:
- GCLC, GPX4, GSR (PMID 37832483)
- YAP1 (PMID 31494105)

Verteporfin results in decreased expression of mRNA:
- ANKRD1, CCN1, CCN2 (PMID 29725256)

Verteporfin results in decreased susceptibility to protein:
- AMOTL1 (PMID 34480788)

Verteporfin results in increased cleavage of protein:
- PARP1 (PMID 31494105)

Verteporfin results in decreased activity of protein:
- YAP1 (PMID 34351699)

Interactions in context:
- Verteporfin inhibits the reaction [AMOTL1 protein results in increased activity of YAP1 protein] (PMID 34480788)
- Verteporfin inhibits the reaction [YAP1 protein results in increased expression of ANKRD1 mRNA] (PMID 29725256)
- Verteporfin inhibits the reaction [YAP1 protein results in increased expression of CCN1 mRNA] (PMID 29725256)
- Verteporfin inhibits the reaction [YAP1 protein results in increased expression of CCN2 mRNA] (PMID 29725256)
- [EVP 4593 co-treated with Verteporfin] inhibits the reaction [lipopolysaccharide, Escherichia coli O111 B4 results in increased expression of IL6 mRNA] (PMID 31812773)
- Verteporfin inhibits the reaction [lipopolysaccharide, Escherichia coli O111 B4 results in increased expression of IL6 mRNA] (PMID 31812773)
- Verteporfin inhibits the reaction [RASAL2 protein results in increased activity of YAP1 protein] (PMID 34826200)
- [EVP 4593 co-treated with Verteporfin] inhibits the reaction [lipopolysaccharide, Escherichia coli O111 B4 results in increased expression of TNF mRNA] (PMID 31812773)
- Verteporfin inhibits the reaction [lipopolysaccharide, Escherichia coli O111 B4 results in increased expression of TNF mRNA] (PMID 31812773)

Effects on cell and tissue processes:
- Verteporfin inhibits the reaction [YAP1 protein results in increased cell growth], in Urinary Bladder, Cell Line, Tumor (PMID 29725256)
- Verteporfin results in decreased cell growth, in Urinary Bladder, Cell Line, Tumor (PMID 29725256)
- Verteporfin inhibits the reaction [YAP1 protein results in increased cell migration], in Urinary Bladder, Cell Line, Tumor (PMID 29725256)
- Verteporfin results in decreased cell migration, in Urinary Bladder, Cell Line, Tumor (PMID 29725256)
- Verteporfin inhibits the reaction [YAP1 protein results in increased cell population proliferation], in Urinary Bladder, Cell Line, Tumor (PMID 29725256)
- Verteporfin affects the reaction [perfluorooctanoic acid affects cellular metabolic process], in Granulosa Cells, Cell Line, Transformed (PMID 35346789)
- Verteporfin results in increased negative regulation of cell population proliferation, in Myoblasts, Cell Line, Tumor (PMID 31494105)
- Verteporfin results in increased negative regulation of cell population proliferation, in Colon, Cell Line, Tumor (PMID 34351699)
- Verteporfin results in increased positive regulation of apoptotic process, in Myoblasts, Cell Line, Tumor (PMID 31494105)
- Verteporfin inhibits the reaction [AMOTL1 protein results in increased positive regulation of cell population proliferation], in Neuroglia, Cell Line, Tumor (PMID 34480788)
- Verteporfin inhibits the reaction [RASAL2 protein results in increased positive regulation of cell population proliferation], in Stomach, Cell Line, Tumor (PMID 34826200)
- Verteporfin results in decreased regulation of mitotic cell cycle phase transition, in Myoblasts, Cell Line, Tumor (PMID 31494105)
